BioModels BIOMD0000000342: Zi2011_TGF-beta_Pathway

Organism: Homo sapiens
Publication: PMID 21613981
Annotated as: KEGG map04350, Reactome REACT_6844, GO:0007179

This model is from the article:
Quantitative analysis of transient and sustained transforming growth factor-β signaling dynamics.
Zhike Zi, Zipei Feng, Douglas A Chapnick, Markus Dahl, Difan Deng, Edda Klipp, Aristidis Moustakas & Xuedong Liu Molecular Systems Biology 2011 May 24;7:492. 21613981 ,
Abstract:
Mammalian cells can decode the concentration of extracellular transforming growth factor-β (TGF-β) and transduce this cue into appropriate cell fate decisions. How variable TGF-β ligand doses quantitatively control intracellular signaling dynamics and how continuous ligand doses are translated into discontinuous cellular fate decisions remain poorly understood. Using a combined experimental and mathematical modeling approach, we discovered that cells respond differently to continuous and pulsating TGF-β stimulation. The TGF-β pathway elicits a transient signaling response to a single pulse of TGF-β stimulation, whereas it is capable of integrating repeated pulses of ligand stimulation at short time interval, resulting in sustained phospho-Smad2 and transcriptional responses. Additionally, the TGF-β pathway displays different sensitivities to ligand doses at different time scales. While ligand-induced short-term Smad2 phosphorylation is graded, long-term Smad2 phosphorylation is switch-like to a small change in TGF-β levels. Correspondingly, the short-term Smad7 gene expression is graded, while long-term PAI-1 gene expression is switch-like, as is the long-term growth inhibitory response. Our results suggest that long-term switch-like signaling responses in the TGF-β pathway might be critical for cell fate determination.
Note:
Developer of the model: Zhike Zi
Reference: Zi Z. et al., Quantitative Analysis of Transient and Sustained Transforming Growth Factor-beta Signaling Dynamics, Molecular Systems Biology, 2011
1. The global parameter that set the type of stimulation
(a) for sustained TGF-beta stimulation: set stimulation_type = 1.
(b) for single pulse of TGF-beta stimulation: set stimulation_type = 2.
parameter "single_pulse_duration" is for the duration of stimulation, for example,
single_pulse_duration = 0.5, for 0.5 min (30 seconds) of TGF-beta stimulation.
*Note: make sure that the time course cover the time point when the event is triggered.
(c) for single pulse of TGF-beta stimulation in COPASI
change the trigger of event "single_pulse_TGF_beta_washout"
from
"and(eq(stimulation_type, 2), eq(time, single_pulse_duration))" (for SBML-SAT)
to
"and(eq(stimulation_type, 2), gt(time, single_pulse_duration))" (for COPASI)
2. Notes for TGF-beta dose in terms of molecules per cell
(a) The following equation applies for conversion of TGF-beta dose in molecules per cell
TGF_beta_dose_mol_per_cell = initial TGF_beta_ex*1e-9*Vmed*6e23
(b) for standard experimental setup 1e6 cells in 2 mL medium
0.001 nM initial TGF_beta_ex is approximately equal to the dose of 1200 TGF-beta molecules/cell
0.050 nM initial TGF_beta_ex is approximately equal to the dose of 60000 TGF-beta molecules/cell
(c) For 1e6 cells in 10 mL medium, please change the initial compartment size of Vmed and the corresponding assignment rule for Vmed.
initial Vmed = 1e-8 (1e6 cells in 10 mL medium)
Vmed = 0.010/(1e6*exp(log(1.45)*time/1440)) (1e6 cells in 10 mL medium)
3. Please note that this model contains events and the medium compartment size is varied.
4. For the model simulation in SBML-SAT, please remove initialAssignments and save it as SBML Level 2 Verion 1 file.

Compartments: default (size 1); Medium (size 2e-09) BTO:0000316; Cytoplasm (size 2.3e-12) GO:0005737; Nucleus (size 1e-12) GO:0005634

Species
- TGF_beta_ex [Medium]: initial 0.05; UniProt P01137 TGFB1; BTO:0000316
- T1R_surf [Cytoplasm]: initial 0.702494; UniProt P36897 TGFBR1; GO:0009986
- T1R_endo [Cytoplasm]: initial 6.52344; UniProt P36897 TGFBR1; GO:0005769
- T2R_surf [Cytoplasm]: initial 0.201077; UniProt P37173 TGFBR2; GO:0009986
- T2R_endo [Cytoplasm]: initial 1.43997; UniProt P37173 TGFBR2; GO:0005769
- LRC_surf [Cytoplasm]: initial 0; GO:0009986; GO:0043235; UniProt P01137 TGFB1; UniProt P36897 TGFBR1; UniProt P37173 TGFBR2
- LRC_endo [Cytoplasm]: initial 0; GO:0005769; GO:0043235; UniProt P01137 TGFB1; UniProt P36897 TGFBR1; UniProt P37173 TGFBR2
- Smad2c [Cytoplasm]: initial 60.6; UniProt Q15796 SMAD2
- Smad2n [Nucleus]: initial 28.5; UniProt Q15796 SMAD2
- Smad4c [Cytoplasm]: initial 50.8; UniProt Q13485 SMAD4
- Smad4n [Nucleus]: initial 50.8; UniProt Q13485 SMAD4
- PSmad2c [Cytoplasm]: initial 0; UniProt Q15796 SMAD2; KEGG C00562
- PSmad2_PSmad2_c [Cytoplasm]: initial 0; UniProt Q15796 SMAD2; KEGG C00562
- PSmad2_Smad4_c [Cytoplasm]: initial 0; UniProt Q15796 SMAD2; UniProt Q13485 SMAD4; KEGG C00562
- PSmad2n [Nucleus]: initial 0; UniProt Q15796 SMAD2; KEGG C00562
- PSmad2_PSmad2_n [Nucleus]: initial 0; UniProt Q15796 SMAD2; KEGG C00562
- PSmad2_Smad4_n [Nucleus]: initial 0; UniProt Q15796 SMAD2; UniProt Q13485 SMAD4; KEGG C00562
- TGF_beta_endo [Cytoplasm]: initial 0; UniProt P01137 TGFB1; GO:0005769
- TGF_beta_ns [Medium]: initial 0; UniProt P01137 TGFB1
- AA [Cytoplasm]: initial 0; fixed
- empty_degraded [Cytoplasm]: initial 0; fixed

Reactions
1. T1R production: AA [Cytoplasm] => T1R_surf [Cytoplasm]
   rate = Vcyt * k_T1R
   GO:0032800
2. T1R internalization to early endosome: T1R_surf [Cytoplasm] => T1R_endo [Cytoplasm]
   rate = Vcyt * ki * T1R_surf
   GO:0031623
3. T1R recycling from early endosome: T1R_endo [Cytoplasm] => T1R_surf [Cytoplasm]
   rate = Vcyt * kr * T1R_endo
   GO:0032456
4. T1R constitutive degradation: T1R_endo [Cytoplasm] => empty_degraded [Cytoplasm]
   rate = Vcyt * kdeg_T1R * T1R_endo
   GO:0032801
5. T2R production: AA [Cytoplasm] => T2R_surf [Cytoplasm]
   rate = Vcyt * k_T2R
   GO:0032800
6. T2R internalization to early endosome: T2R_surf [Cytoplasm] => T2R_endo [Cytoplasm]
   rate = Vcyt * ki * T2R_surf
   GO:0031623
7. T2R recycling from early endosome: T2R_endo [Cytoplasm] => T2R_surf [Cytoplasm]
   rate = Vcyt * kr * T2R_endo
   GO:0032456
8. T2R constitutive degradation: T2R_endo [Cytoplasm] => empty_degraded [Cytoplasm]
   rate = Vcyt * kdeg_T2R * T2R_endo
   GO:0032801
9. LRC activation: TGF_beta_ex [Medium] + T2R_surf [Cytoplasm] + T1R_surf [Cytoplasm] => LRC_surf [Cytoplasm]
   rate = Vcyt * ka_LRC * TGF_beta_ex * T2R_surf * T1R_surf
   GO:0005102
10. LRC internalization to early endosome: LRC_surf [Cytoplasm] => LRC_endo [Cytoplasm]
   rate = Vcyt * ki * LRC_surf
   GO:0031623
11. LRC constitutive degradation: LRC_endo [Cytoplasm] => empty_degraded [Cytoplasm]
   rate = Vcyt * kdeg_LRC * LRC_endo
   GO:0032801
12. dissociation of LRC in endosome: LRC_endo [Cytoplasm] => T1R_endo [Cytoplasm] + T2R_endo [Cytoplasm] + TGF_beta_endo [Cytoplasm]
   rate = Vcyt * kdiss_LRC * LRC_endo
   GO:0043241
13. TGF-beta constitutive degradation: TGF_beta_endo [Cytoplasm] => empty_degraded [Cytoplasm]
   rate = Vcyt * kdeg_TGF_beta * TGF_beta_endo
   GO:0030163
14. Smad2 nuclear import: Smad2c [Cytoplasm] => Smad2n [Nucleus]
   rate = Vcyt * kimp_Smad2 * Smad2c
   GO:0051169
15. Smad2 nuclear export: Smad2n [Nucleus] => Smad2c [Cytoplasm]
   rate = Vnuc * kexp_Smad2 * Smad2n
   GO:0051169
16. Smad4 nuclear import: Smad4c [Cytoplasm] => Smad4n [Nucleus]
   rate = Vcyt * kimp_Smad4 * Smad4c
   GO:0051169
17. Smad4 nuclear export: Smad4n [Nucleus] => Smad4c [Cytoplasm]
   rate = Vnuc * kexp_Smad4 * Smad4n
   GO:0051169
18. Smad2 phosphorylation: Smad2c [Cytoplasm] => PSmad2c [Cytoplasm]
   modifier: LRC_endo [Cytoplasm] (raises the rate)
   rate = Vcyt * kpho_Smad2 * Smad2c * LRC_endo
   GO:0006468
19. PSmad2 nuclear import: PSmad2c [Cytoplasm] => PSmad2n [Nucleus]
   rate = Vcyt * kimp_Smad2 * PSmad2c
   GO:0051169
20. PSmad2 nuclear export: PSmad2n [Nucleus] => PSmad2c [Cytoplasm]
   rate = Vnuc * kexp_Smad2 * PSmad2n
   GO:0051169
21. Smad2-Smad4 complex formation: PSmad2c [Cytoplasm] + Smad4c [Cytoplasm] <=> PSmad2_Smad4_c [Cytoplasm]
   rate = Vcyt * (kon_Smads * PSmad2c * Smad4c - koff_Smads * PSmad2_Smad4_c)
   GO:0006461
22. Smad2-Smad4 nuclear import: PSmad2_Smad4_c [Cytoplasm] => PSmad2_Smad4_n [Nucleus]
   rate = Vcyt * kimp_Smads * PSmad2_Smad4_c
23. Smad2-Smad4 dissociation: PSmad2_Smad4_n [Nucleus] <=> PSmad2n [Nucleus] + Smad4n [Nucleus]
   rate = Vnuc * (koff_Smads * PSmad2_Smad4_n - kon_Smads * PSmad2n * Smad4n)
   GO:0051169
24. Smad2 dephosphorylation: PSmad2n [Nucleus] => Smad2n [Nucleus]
   rate = Vnuc * kdepho_Smad2 * PSmad2n
   GO:0006470
25. PSmad2 dimer formation: 2 PSmad2c [Cytoplasm] <=> PSmad2_PSmad2_c [Cytoplasm]
   rate = Vcyt * (kon_Smads * PSmad2c^2 - koff_Smads * PSmad2_PSmad2_c)
   GO:0006461
26. PSmad2 dimer nuclear  import: PSmad2_PSmad2_c [Cytoplasm] => PSmad2_PSmad2_n [Nucleus]
   rate = Vcyt * kimp_Smads * PSmad2_PSmad2_c
   GO:0051169
27. PSmad2 dimmer dissociation: PSmad2_PSmad2_n [Nucleus] <=> 2 PSmad2n [Nucleus]
   rate = Vnuc * (koff_Smads * PSmad2_PSmad2_n - kon_Smads * PSmad2n^2)
   GO:0043241
28. negative feedback induced LRC degradation: LRC_surf [Cytoplasm] => empty_degraded [Cytoplasm]
   rate = Vcyt * klid * LRC_surf * totalNuclearPSmad2
   GO:0009057
29. non-specific binding of TGF-beta: TGF_beta_ex [Medium] <=> TGF_beta_ns [Medium]
   rate = Vmed * (kon_ns * TGF_beta_ex - koff_ns * TGF_beta_ns)
   GO:0005102

Rules and equations
- Vmed = 0.002 / (1000000 * exp(ln(1.45) * time / 1440))
- totalNumPSmad2 = (PSmad2c + PSmad2_PSmad2_c * 2 + PSmad2_Smad4_c) * 2.3 * 602 + (PSmad2n + PSmad2_PSmad2_n * 2 + PSmad2_Smad4_n) * 602
- totalNuclearPSmad2 = PSmad2n + 2 * PSmad2_PSmad2_n + PSmad2_Smad4_n
- totalNumT1R = (T1R_surf + T1R_endo + LRC_surf + LRC_endo) * 2.3 * 602
- totalNumT2R = (T2R_surf + T2R_endo + LRC_surf + LRC_endo) * 2.3 * 602
- totalNumLRC = (LRC_surf + LRC_endo) * 2.3 * 602
- totalSmad2c = Smad2c + PSmad2c + 2 * PSmad2_PSmad2_c + PSmad2_Smad4_c
- totalSmad2n = Smad2n + PSmad2n + 2 * PSmad2_PSmad2_n + PSmad2_Smad4_n
- koff_ns = kon_ns * KD_ns
- medium_TGF_beta_amount = TGF_beta_ex * 1e-09 * Vmed * 6e+23

Parameters
stimulation_type = 1; single_pulse_duration = 0.5 minute; TGF_beta_dose_mol_per_cell = 0 molecules per cell; ki = 0.333 per min; kr = 0.0333 per min; k_T1R = 0.0167 nM per min; k_T2R = 0.0190076 nM per min; kdeg_T1R = 0.00256 per min; kdeg_T2R = 0.0132 per min; kdeg_LRC = 0.00256 per min; kdeg_TGF_beta = 0.347 per min; klid = 0.0233678 per min
ka_LRC = 117.897 third order rate constant; kdiss_LRC = 0.0438111 per min; kimp_Smad2 = 0.156 per min; kexp_Smad2 = 0.763 per min; kimp_Smad4 = 0.156 per min; kexp_Smad4 = 0.359 per min; kpho_Smad2 = 0.0488268 second order rate constant; kon_Smads = 0.198472 second order rate constant; koff_Smads = 1 per min; kimp_Smads = 0.889 per min; kdepho_Smad2 = 0.394 per min; kon_ns = 0.0505413 per min
KD_ns = 40.2257

Initial assignments
- T1R_surf = (k_T1R * kdeg_T1R + k_T1R * kr) / (kdeg_T1R * ki)
- T1R_endo = k_T1R / kdeg_T1R
- T2R_surf = (k_T2R * kdeg_T2R + k_T2R * kr) / (kdeg_T2R * ki)
- T2R_endo = k_T2R / kdeg_T2R
- TGF_beta_dose_mol_per_cell = TGF_beta_ex * 1e-09 * Vmed * 6e+23

Events
- TGF-beta washout in singel pulse stimulation: when stimulation_type = 2 and time = single_pulse_duration, set TGF_beta_ex = 0